Possible Homo sapiens genes, matched automatically to the figure's text: DKK2, EZH2, HIC1, WT1, LRP6, LRP5, AXIN2, CTNNB1, APC, CDC73

Caption: Deregulation of the Wnt/β-catenin signaling in PCs. Genetic and epigenetic aberrations detected in PC, altering the Wnt/β-catenin pathway, are highlighted in red. In the canonical Wnt/β-catenin pathway, the Wnt ligands initiate signaling by interacting, on the cell surface, with the Frizzled (FZD) receptor and the low density lipoprotein receptor-related protein 5/6 (LRP5/6) coreceptor. The ligand-activated FZD-LRP5/6 complex recruits, respectively, Dishevelled and AXIN2 intracellular proteins, preventing the constitutive destruction of cytosolic β-catenin by disassembling the β-catenin destruction complex, consisting of AXIN2, adenomatous polyposis coli (APC), glycogen synthase kinase3β (GSK3β) and casein kinase 1 (CK1), and ultimately leading to active β-catenin accumulation and nuclear translocation. In the nucleus, β-catenin binds and activates transcription factors of the lymphoid enhancer-binding factor (LEF)/T-cell factor (TCF) family, leading to the transcription of Wnt target genes (i.e. CCND1). DKK2 and SFRP proteins are natural extracellular inhibitors of the Wnt signaling, by respectively binding, and inactivating, the LRP5/6 coreceptor and the Wnt ligands. Figure created in BioRender.com, accessed on 10 January 2022.
Paper: Genetics and Epigenetics of Parathyroid Carcinoma. Francesca Marini, et al. Front Endocrinol (Lausanne). 2022;13:834362. PMC8908968, F2
Pathway figure: Genetics and Epigenetics of Parathyroid Carcinoma
